Pathway figure: High Cholesterol-Induced Bone Loss Is Attenuated by Arctiin via an Action in Osteoclasts
Paper: High Cholesterol-Induced Bone Loss Is Attenuated by Arctiin via an Action in Osteoclasts. Guoen Li, et al. Nutrients. 2022 Nov;14(21):4483. PMC9657919, F5
Automatic matches of the figure's words to Homo sapiens gene names (unchecked): TFEB

Caption: Arctiin attenuates the effects of 7-KC by decreasing the oxidized TFEB signaling pathway, thereby disturbing TFEB nuclear localization. Moreover, arctiin increases the expression of Nrf2, catalase, and HO-1, resulting in decreased ROS and subsequently impairing the activity of 7-KC in OCs, thus highlighting the therapeutic potential of arctiin to prevent cholesterol-induced bone loss.
